Curated chemical-gene interactions, Comparative Toxicogenomics Database
Organism: organism not stated

The compound results in decreased secretion of protein:
- AGT, EDN1 (PMID 10993771)

The compound results in decreased expression of protein:
- IREB2 (PMID 12972033)

Interactions in context:
- GHRL protein inhibits the reaction [the compound results in increased cleavage of and results in increased activity of CASP3 protein] (PMID 17543279)
- the compound results in increased cleavage of and results in increased activity of CASP3 protein (PMID 17543279)
- the compound affects the expression of and affects the localization of CRH protein (PMID 19210399)
- GHRL protein inhibits the reaction [the compound results in increased phosphorylation of and results in increased activity of MAP3K5 protein] (PMID 17543279)
- Quercetin inhibits the reaction [GHRL protein inhibits the reaction [the compound results in increased expression of MAP3K5 protein]] (PMID 17543279)
- IL1B protein inhibits the reaction [the compound results in increased secretion of Nitric Oxide] (PMID 10691295)
- IL1B protein inhibits the reaction [the compound results in increased secretion of Nitrites] (PMID 10691295)
- Deferoxamine inhibits the reaction [the compound results in decreased expression of IREB2 protein] (PMID 12972033)
- the compound results in increased phosphorylation of and results in increased activity of MAP3K5 protein (PMID 17543279)
- PLG protein results in decreased susceptibility to the compound (PMID 9710261)
- SOD1 protein inhibits the reaction [the compound results in increased secretion of Nitric Oxide] (PMID 10691295)
- SOD1 protein inhibits the reaction [the compound results in increased secretion of Nitrites] (PMID 10691295)

Effects on cell and tissue processes:
- the compound results in decreased regulation of blood pressure, in Cardiovascular System (PMID 3544790)
- the compound results in increased vasodilation, in Blood Vessels (PMID 7058000, 7596136)
- the compound results in increased vasodilation, in Mesenteric Artery, Superior (PMID 7498971)

Compound: Nitroprusside (MeSH D009599)
